TNFR-Signalosome
Signalling relations curated in SPIKE. Organism: Homo sapiens.
Involvement of Activation of nf-kb Immunity, Vol. 12, 301?311, March, 2000, Copyright ?2000 by Cell Press

- Complex with members: RIPK1, IKK, TNFAIP3, IKBKG, TNFRSF10A, TNFRSF1A
- Upstream: TNFAIP3 inhibits (-) TNFR-Signalosome by transcription regulation, acting on IKBKG [Zhang 2000, PMID 10755617]